MNXR195449: (S)-3-hydroxyacyl-CoA:NAD+ oxidoreductase

Reaction: NADH + 3-oxoadipyl-CoA + H(+) = (3S)-3-hydroxyadipyl-CoA + NAD(+)
Mass and charge balanced.
Compounds:
- NADH (MNXM10; chebi:57945), C21H27N7O14P2, charge -2, SMILES NC(=O)C1=CN([C@@H]2O[C@H](COP(=O)([O-])OP(=O)([O-])OC[C@H]3O[C@@H](N4C=NC5=C4N=CN=C5N)[C@H](O)[C@@H]3O)[C@@H](O)[C@H]2O)C=CC1
- 3-oxoadipyl-CoA (MNXM1105939; chebi:57348), C27H37N7O20P3S, charge -5, SMILES CC(C)(COP(=O)([O-])OP(=O)([O-])OC[C@H]1O[C@@H](N2C=NC3=C2N=CN=C3N)[C@H](O)[C@@H]1OP(=O)([O-])[O-])[C@@H](O)C(=O)NCCC(=O)NCCSC(=O)CC(=O)CCC(=O)[O-]
- H(+) (MNXM1; mnx:PROTON), H, charge 1, SMILES [H+]
- (3S)-3-hydroxyadipyl-CoA (MNXM1363951; chebi:132183), C27H39N7O20P3S, charge -5, SMILES CC(C)(COP(=O)([O-])OP(=O)([O-])OC[C@H]1O[C@@H](N2C=NC3=C2N=CN=C3N)[C@H](O)[C@@H]1OP(=O)([O-])[O-])[C@@H](O)C(=O)NCCC(=O)NCCSC(=O)C[C@@H](O)CCC(=O)[O-]
- NAD(+) (MNXM8; chebi:57540), C21H26N7O14P2, charge -1, SMILES NC(=O)C1=CC=C[N+]([C@@H]2O[C@H](COP(=O)([O-])OP(=O)([O-])OC[C@H]3O[C@@H](N4C=NC5=C4N=CN=C5N)[C@H](O)[C@@H]3O)[C@@H](O)[C@H]2O)=C1
EC numbers: 1.1.1.157 (3-hydroxybutyryl-CoA dehydrogenase); 1.1.1.35 (3-hydroxyacyl-CoA dehydrogenase)

The same reaction in each source database:
- KEGG R06941 ((S)-3-hydroxyacyl-CoA:NAD+ oxidoreductase): (3S)-3-Hydroxyadipyl-CoA + NAD+ <=> 3-Oxoadipyl-CoA + NADH + H+
- MetaCyc RXN0-2044: (3S)-hydroxyadipyl-CoA + NAD+ <=> H+ + 3-oxoadipoyl-CoA + NADH
- Rhea 34851: (3S)-3-hydroxyadipyl-CoA + NAD(+) = 3-oxoadipyl-CoA + NADH + H(+)
- ModelSEED rxn04750 ((S)-3-hydroxyacyl-CoA:NAD+ oxidoreductase; 3-hydroxyadipyl-CoA dehydrogenase; 3-hydroxyadipyl-coa dehydrogenase; R06941): NAD + (3S)-3-Hydroxyadipyl-CoA = NADH + H+ + 3-Oxoadipyl-CoA
- ModelSEED rxn37809 (3-hydroxyadipyl-CoA dehydrogenase; (S)-3-hydroxyacyl-CoA:NAD+ oxidoreductase; 3-hydroxyadipyl-coa dehydrogenase; RXN0-2044.x): NAD + (3S)-3-Hydroxyadipyl-CoA = NADH + H+ + 3-Oxoadipyl-CoA
- VMH HADPCOADH3: Nicotinamide adenine dinucleotide + (3S)-3-Hydroxyadipyl-CoA => h + Nicotinamide adenine dinucleotide - reduced + 3-Oxoadipyl-CoA
- VMH HBCD: Nicotinamide adenine dinucleotide + 3-hydroxyadipyl-CoA => 2 h + Nicotinamide adenine dinucleotide - reduced + 3-Oxoadipyl-CoA
